# Glutathione peroxidase 6 (gene GPX6, UniProt P59796, HMDBP00825, locus 6p22.1); also called GPx-6, GSHPx-6

Organism: Homo sapiens
Type: enzyme
EC: 1.11.1.9
Location: Secreted
General function: Involved in glutathione peroxidase activity
Domains: GSHPx (PF00255)

## Reactions
reaction R00274 (experimental data)
reaction R07034 (experimental data)
reaction R07035 (experimental data)

## Associated metabolites
5-HPETE; 15(S)-HPETE; 15-HETE; Glutathione (PMID 17139284, 17016423, 17081103, 3532684, 17588737); 5(S)-Hydroperoxyeicosatetraenoic acid; Selenium; Water; Hydrogen peroxide; Oxidized glutathione; 5-HETE

## Pathways
Arachidonic Acid Metabolism (SMP00075); Arachidonic acid metabolism (map00590); Glutathione metabolism (map00480)

## Gene Ontology
Biological process: response to oxidative stress
Cellular component: extracellular region
Function: glutathione peroxidase activity; peroxidase activity; antioxidant activity
Molecular function: glutathione peroxidase activity
Process: metabolic process; oxidation reduction; response to stimulus; response to stress; response to oxidative stress

## References
PMID 14574404, PMID 12775843